Promiscuity of PLP enzymes involved in H2S synthesis
Catalytic Promiscuity and Heme-dependent Redox Regulation of H2S Synthesis. Ruma Banerjee. Curr Opin Chem Biol. ;37:115-121. PMC5410396, Figure 2

Promiscuity of PLP enzymes involved in H2S synthesis. H2S and persulfide-generating reactions catalyzed by the transsulfuration pathway enzymes CBS (A) and CSE (B). Reactions catalyzed by CAT/AAT (C). Pyr and α-KB denote pyruvate and α-ketobutyrate respectively.

Text mining of the figure suggests these Homo sapiens genes: CBS, HEY, CAT
